Pathway figure: Outer membrane protein stimulates the clearance of oxygen species produced by mitochondria
Paper: Gram-negative bacterial outer membrane proteins and lipopolysaccharides key factors linking chicken coop environment and oxidative stress. Xuan Liu, et al. Redox Biol. 2026 Feb;89(NA). PMC12808507, F4
Automatic matches of the figure's words to Homo sapiens gene names (unchecked): SOD1, KEAP1, BAX

Caption: Outer membrane protein stimulates the clearance of oxygen species produced by mitochondria. The reactive oxygen species (ROS) produced by Gram-negative bacterial outer membrane proteins can activate mitochondrial permeability transition (PT) pore opening through adenine nucleotide transferase (ANT) and voltage-dependent anion channel (VDAC) sensitive proteins, promote mitochondrial membrane rupture, and release apoptotic proteins Bax and Bcl-2. In addition, mitochondrial fission protein 1 (Fis1) senses ROS and mediates covalent dimerization of Fis1 through its cysteine disulfide bond, recruiting mitochondrial dynamics-related protein 1 (Drp1), leading to mitochondrial fission and clearance of damaged mitochondria. The clearance of ROS mainly involves the reversible transformation of sulfur groups (such as superoxide dismutase and thioredoxin), the action of peroxidases in the body, and activating the Nrf2 signal pathway of antioxidant enzyme-related genes. Created in https://BioRender.com
